# Intraflagellar transport complex A core complex

Organism: Homo sapiens
Source: CORUM
Cell line: HEK293T cells
Purification: coimmunoprecipitation
Reference: PMID 27932497

The IFT-A complex is required for ciliary entry of G protein-coupled receptors. IFT144-KO cells showed failed ciliary entry of IFT-A and GPCRs and IFT-B accumulation at the bulged tips. This indicates that IFT144 is essential for assembly of the functional IFT-A complex and for ciliary entry of GPCRs.

Subunits (3):
- IFT122 (intraflagellar transport 122): Intraflagellar transport protein 122 homolog
- IFT140 (intraflagellar transport 140): Intraflagellar transport protein 140 homolog
- WDR19 (WD repeat domain 19): WD repeat-containing protein 19

Synonyms: IFT122-IFT140-IFT144 core subcomplex; IFT140-IFT122-IFT144 subcomplex of IFT-A complex
Functions: cilium; regulation of G protein-coupled receptor signaling pathway; intraciliary retrograde transport; intraciliary transport
